References for The Freeze Tolerance System in Aquatic Ectothermic Vertebrates (FTS-AEV) Family. (TC 1.D.207)
============================================================

Jiang, H., W. Lv, Y. Wang, Y. Qian, C. Wang, N. Sun, C. Fang, D.M. Irwin, X. Gan, S. He, and L. Yang. (2023). Multi-omics investigation of freeze tolerance in the Amur sleeper, an aquatic ectothermic vertebrate. Mol Biol Evol. [Epub: Ahead of Print]